Isopentenyl diphosphate biosynthesis via DXP pathway in Clostridium botulinum (strain Loch Maree / Type A3)

Class: Isoprenoid biosynthesis

Sub-pathway: isopentenyl diphosphate from 1-deoxy-D-xylulose 5-phosphate
Step 1 of 6: 1-deoxy-D-xylulose 5-phosphate reductoisomerase, gene dxr (CLK_1802), UniProt B1KWL5, EC 1.1.1.267
  1-deoxy-D-xylulose 5-phosphate + NADPH + H(+) => 2-C-methyl-D-erythritol 4-phosphate + NADP(+) [RHEA:13717]
  Cofactors: Mg(2+), Mn(2+)
  Evidence for the pathway: by sequence model
Step 2 of 6: 2-C-methyl-D-erythritol 4-phosphate cytidylyltransferase, gene ispD (CLK_2951), UniProt B1KTA8, EC 2.7.7.60
  2-C-methyl-D-erythritol 4-phosphate + CTP + H(+) = 4-CDP-2-C-methyl-D-erythritol + diphosphate [RHEA:13429]
  Function: Catalyzes the formation of 4-diphosphocytidyl-2-C-methyl-D-erythritol from CTP and 2-C-methyl-D-erythritol 4-phosphate (MEP).
  Evidence for the pathway: by sequence model
Step 3 of 6: 4-diphosphocytidyl-2-C-methyl-D-erythritol kinase, gene ispE (CLK_3296), UniProt B1KSP3, EC 2.7.1.148
  4-CDP-2-C-methyl-D-erythritol + ATP = 4-CDP-2-C-methyl-D-erythritol 2-phosphate + ADP + H(+) [RHEA:18437]
  Function: Catalyzes the phosphorylation of the position 2 hydroxy group of 4-diphosphocytidyl-2C-methyl-D-erythritol.
  Evidence for the pathway: by sequence model
Step 4 of 6: 2-C-methyl-D-erythritol 2,4-cyclodiphosphate synthase, gene ispF (CLK_3243), UniProt B1KRX5, EC 4.6.1.12
  4-CDP-2-C-methyl-D-erythritol 2-phosphate = 2-C-methyl-D-erythritol 2,4-cyclic diphosphate + CMP [RHEA:23864]
  Cofactors: a divalent metal cation
  Function: Involved in the biosynthesis of isopentenyl diphosphate (IPP) and dimethylallyl diphosphate (DMAPP), two major building blocks of isoprenoid compounds. Catalyzes the conversion of 4-diphosphocytidyl-2-C-methyl-D-erythritol 2-phosphate (CDP-ME2P) to 2-C-methyl-D-erythritol 2,4-cyclodiphosphate (ME-CPP) with a corresponding release of cytidine 5-monophosphate (CMP).
  Evidence for the pathway: by sequence model
